MNXR120340: reaction in the MetaNetX namespace

Reaction: 4 S-adenosyl-L-homocysteine + 6 CO2 + a (5E,7E,9E,11E,13Z)-5,9,11,13-tetramethylpentadeca-5,7,9,11,13-pentaene-2,4-dioyl-[acp] + 5 NADP(+) + 7 CoA + 5 H2O = acetyl-CoA + 6 malonyl-CoA + 4 S-adenosyl-L-methionine + 7 H(+) + 5 NADPH + a soluble [acyl-carrier protein]
Mass and charge balanced.
Compounds:
- S-adenosyl-L-homocysteine (MNXM1102167; chebi:57856), C14H20N6O5S, charge 0, SMILES NC1=NC=NC2=C1N=CN2[C@@H]1O[C@H](CSCC[C@H]([NH3+])C(=O)[O-])[C@@H](O)[C@H]1O
- CO2 (MNXM13; chebi:16526), CO2, charge 0, SMILES O=C=O
- a (5E,7E,9E,11E,13Z)-5,9,11,13-tetramethylpentadeca-5,7,9,11,13-pentaene-2,4-dioyl-[acp] (MNXM147639; metacycM:CPD-18059), C32H47N3O10PS*2, charge -1, SMILES [*]N[C@@H](COP(=O)([O-])OCC(C)(C)[C@@H](O)C(=O)NCCC(=O)NCCSC(=O)CC(=O)/C(C)=C/C=C/C(C)=C/C(C)=C/C(C)=C\C)C([*])=O
- NADP(+) (MNXM5; chebi:58349), C21H25N7O17P3, charge -3, SMILES NC(=O)C1=CC=C[N+]([C@@H]2O[C@H](COP(=O)([O-])OP(=O)([O-])OC[C@H]3O[C@@H](N4C=NC5=C4N=CN=C5N)[C@H](OP(=O)([O-])[O-])[C@@H]3O)[C@@H](O)[C@H]2O)=C1
- CoA (MNXM727276; chebi:57287), C21H32N7O16P3S, charge -4, SMILES CC(C)(COP(=O)([O-])OP(=O)([O-])OC[C@H]1O[C@@H](N2C=NC3=C2N=CN=C3N)[C@H](O)[C@@H]1OP(=O)([O-])[O-])[C@@H](O)C(=O)NCCC(=O)NCCS
- H2O (WATER; mnx:WATER), H2O, charge 0, SMILES [H]O[H]
- acetyl-CoA (MNXM1104266; chebi:57288), C23H34N7O17P3S, charge -4, SMILES CC(=O)SCCNC(=O)CCNC(=O)[C@H](O)C(C)(C)COP(=O)([O-])OP(=O)([O-])OC[C@H]1O[C@@H](N2C=NC3=C2N=CN=C3N)[C@H](O)[C@@H]1OP(=O)([O-])[O-]
- malonyl-CoA (MNXM1106093; chebi:57384), C24H33N7O19P3S, charge -5, SMILES CC(C)(COP(=O)([O-])OP(=O)([O-])OC[C@H]1O[C@@H](N2C=NC3=C2N=CN=C3N)[C@H](O)[C@@H]1OP(=O)([O-])[O-])[C@@H](O)C(=O)NCCC(=O)NCCSC(=O)CC(=O)[O-]
- S-adenosyl-L-methionine (MNXM1363767; chebi:59789), C15H23N6O5S, charge 1, SMILES C[S+](CC[C@H]([NH3+])C(=O)[O-])C[C@H]1O[C@@H](N2C=NC3=C2N=CN=C3N)[C@H](O)[C@@H]1O
- H(+) (MNXM1; mnx:PROTON), H, charge 1, SMILES [H+]
- NADPH (MNXM738702; chebi:57783), C21H26N7O17P3, charge -4, SMILES NC(=O)C1=CN([C@@H]2O[C@H](COP(=O)([O-])OP(=O)([O-])OC[C@H]3O[C@@H](N4C=NC5=C4N=CN=C5N)[C@H](OP(=O)([O-])[O-])[C@@H]3O)[C@@H](O)[C@H]2O)C=CC1
- a soluble [acyl-carrier protein] (MNXM740695; metacycM:ACP), C14H25N3O8PS*2, charge -1, SMILES [*]N[C@@H](COP(=O)([O-])OCC(C)(C)[C@@H](O)C(=O)NCCC(=O)NCCS)C([*])=O
EC numbers: 2.3.1

The same reaction in each source database:
- MetaCyc RXN-16738: 4 S-adenosyl-L-methionine + acetyl-CoA + 6 malonyl-CoA + a soluble [acyl-carrier protein] + 5 NADPH + 7 H+ => a (5E,7E,9E,11E,13Z)-5,9,11,13-tetramethylpentadeca-5,7,9,11,13-pentaene-2,4-dioyl-[acp] + 7 coenzyme A + 4 S-adenosyl-L-homocysteine + 6 CO2 + 5 NADP+ + 5 H2O
